Reaction: (2E)-geranyl diphosphate (MNXM100) + olivetolate (MNXM7610) = diphosphate (MNXM11) + cannabigerolate (MNXM7146)
Mass and charge balanced.
Compounds:
- (2E)-geranyl diphosphate (MNXM100; chebi:58057), C10H17O7P2, charge -3, SMILES CC(C)=CCC/C(C)=C/COP(=O)([O-])OP(=O)([O-])[O-]
- olivetolate (MNXM7610; chebi:66950), C12H15O4, charge -1, SMILES CCCCCC1=C(C(=O)[O-])C(O)=CC(O)=C1
- diphosphate (MNXM11; chebi:33019), HO7P2, charge -3, SMILES [H]OP(=O)([O-])OP(=O)([O-])[O-]
- cannabigerolate (MNXM7146; chebi:66962), C22H31O4, charge -1, SMILES CCCCCC1=CC(O)=C(C/C=C(\C)CCC=C(C)C)C(O)=C1C(=O)[O-]

The same reaction in each source database:
- KEGG: Geranyl diphosphate + 2,4-Dihydroxy-6-pentylbenzoate <=> Diphosphate + Cannabigerolate
- MetaCyc: geranyl diphosphate + olivetolate => cannabigerolate + diphosphate
- Rhea: olivetolate + (2E)-geranyl diphosphate = cannabigerolate + diphosphate
- ModelSEED: Geranyldiphosphate + 2,4-dihydroxy-6-pentylbenzoic acid = PPi + H+ + CBGA

Names: geranyl-diphosphate:olivetolate geranyltransferase; RXN-7853.c; geranylpyrophosphate--olivetolic acid geranyltransferase
EC numbers: 2.5.1.-; 2.5.1.102 (geranylpyrophosphate--olivetolic acid geranyltransferase)
Source identifiers: KEGG R10176, MetaCyc RXN-7853, Rhea 34127, ModelSEED rxn24478
MetaNetX MNXR113542
